SAT1
Type: protein
Organism: Homo sapiens
Identifier: P21673
Protein name: Diamine acetyltransferase 1

Curated causal relations that act on it:
- CSNK2A1 (Casein kinase II subunit alpha) acts, with unknown effect, on SAT1 by phosphorylation at Ser146 (FYKRRGAsDLSSEEG), Ser149 (RRGASDLsSEEGWRL).
  Evidence (PMID 8954982; in vitro): Casein kinase 2 phosphorylates recombinant human spermidine/spermine N1-acetyltransferase on both serine and threonine residues.   suggesting that the Ser-phosphorylated residues are located in the C-terminus of the protein, probably Ser 146 and 149.
- CSNK2A2 (Casein kinase II subunit alpha') acts, with unknown effect, on SAT1 by phosphorylation at Ser149 (RRGASDLsSEEGWRL), Ser146 (FYKRRGAsDLSSEEG).
  Evidence (PMID 8954982; in vitro): Casein kinase 2 phosphorylates recombinant human spermidine/spermine N1-acetyltransferase on both serine and threonine residues.   suggesting that the Ser-phosphorylated residues are located in the C-terminus of the protein, probably Ser 146 and 149.